A drug group

Class
  Antibacterial
  DG01447  Aminoglycoside antibiotic

This drug group is Neomycin.
KEGG drug group DG00003

Members
  D08260  Neomycin (INN)
  D01618  Neomycin sulfate (USP); Fradiomycin sulfate (JP18)  <JP/US>
  D05141  Neomycin palmitate (USAN)
  D05142  Neomycin undecylenate (USAN)

Comment
  ATC code: A01AB08 A07AA01 B05CA09 D06AX04 J01GB05 R02AB01 S01AA03 S02AA07 S03AA01
